Biosynthesis of secondary metabolites (part 8 of 29)
KEGG reference pathway map01110

Staphyloferrin B biosynthesis, L-serine => staphyloferrin B (module M00875):
2. O-Phospho-L-serine <=> N-[(2S)-2-Amino-2-carboxyethyl]-L-glutamate. Reaction R11705: O-Phospho-L-serine + L-Glutamate <=> N-[(2S)-2-Amino-2-carboxyethyl]-L-glutamate + Orthophosphate [EC 2.5.1.140]. Catalysed by N-(2-amino-2-carboxyethyl)-L-glutamate synthase (sbnA, K21949).
3. N-[(2S)-2-Amino-2-carboxyethyl]-L-glutamate <=> L-2,3-Diaminopropanoate. Reaction R11655: N-[(2S)-2-Amino-2-carboxyethyl]-L-glutamate + NAD+ + H2O <=> 2-Oxoglutarate + L-2,3-Diaminopropanoate + NADH + H+ [EC 1.5.1.51]. Catalysed by N-[(2S)-2-amino-2-carboxyethyl]-L-glutamate dehydrogenase (sbnB, K21721).
4. L-2,3-Diaminopropanoate + Citrate <=> 2-[(L-Alanin-3-ylcarbamoyl)methyl]-2-hydroxybutanedioate. Reaction R12308: ATP + L-2,3-Diaminopropanoate + Citrate <=> AMP + Diphosphate + 2-[(L-Alanin-3-ylcarbamoyl)methyl]-2-hydroxybutanedioate [EC 6.3.2.54]. Catalysed by L-2,3-diaminopropanoate---citrate ligase (sbnE, K23372).
5. 2-[(L-Alanin-3-ylcarbamoyl)methyl]-2-hydroxybutanedioate <=> 2-[(2-Aminoethylcarbamoyl)methyl]-2-hydroxybutanedioate. Reaction R12309: 2-[(L-Alanin-3-ylcarbamoyl)methyl]-2-hydroxybutanedioate <=> 2-[(2-Aminoethylcarbamoyl)methyl]-2-hydroxybutanedioate + CO2 [EC 4.1.1.117]. Catalysed by 2-[(L-alanin-3-ylcarbamoyl)methyl]-2-hydroxybutanedioate decarboxylase (sbnH, K23373).
6. 2-[(2-Aminoethylcarbamoyl)methyl]-2-hydroxybutanedioate <=> 2-[(L-Alanin-3-ylcarbamoyl)methyl]-3-(2-aminoethylcarbamoyl)-2-hydroxypropanoate. Reaction R12311: ATP + 2-[(2-Aminoethylcarbamoyl)methyl]-2-hydroxybutanedioate + L-2,3-Diaminopropanoate <=> AMP + Diphosphate + 2-[(L-Alanin-3-ylcarbamoyl)methyl]-3-(2-aminoethylcarbamoyl)-2-hydroxypropanoate [EC 6.3.2.55]. Catalysed by 2-[(L-alanin-3-ylcarbamoyl)methyl]-3-(2-aminoethylcarbamoyl)-2-hydroxypropanoate/diaminobutyryl-citryl-ethanolamine synthase (sbnF, acsC, K23374).
7. 2-[(L-Alanin-3-ylcarbamoyl)methyl]-3-(2-aminoethylcarbamoyl)-2-hydroxypropanoate <=> Staphyloferrin B. Reaction R12312: ATP + 2-[(L-Alanin-3-ylcarbamoyl)methyl]-3-(2-aminoethylcarbamoyl)-2-hydroxypropanoate + 2-Oxoglutarate <=> AMP + Diphosphate + Staphyloferrin B [EC 6.3.2.56]. Catalysed by staphyloferrin B/achromobactin synthase (sbnC, acsA, K23375).

Cannabidiol biosynthesis, malonyl-CoA => cannabidiol/dronabinol (module M00894):
1. Malonyl-CoA <=> 3,5,7-Trioxododecanoyl-CoA. Reaction R10171: 3 Malonyl-CoA + Hexanoyl-CoA <=> 3 CoA + 3,5,7-Trioxododecanoyl-CoA + 3 CO2 [EC 2.3.1.206]. Catalysed by 3,5,7-trioxododecanoyl-CoA synthase (OLS, K20503).
2. 3,5,7-Trioxododecanoyl-CoA <=> 2,4-Dihydroxy-6-pentylbenzoate. Reaction R10278: 3,5,7-Trioxododecanoyl-CoA <=> CoA + 2,4-Dihydroxy-6-pentylbenzoate [EC 4.4.1.26]. Catalysed by olivetolic acid cyclase (OAC, K20508).
3. 2,4-Dihydroxy-6-pentylbenzoate <=> Cannabigerolate. Reaction R10176: Geranyl diphosphate + 2,4-Dihydroxy-6-pentylbenzoate <=> Diphosphate + Cannabigerolate [EC 2.5.1.102]. Catalysed by geranyl-pyrophosphate---olivetolic acid geranyltransferase (PT4, K27602).
4. Cannabigerolate <=> Cannabidiolic acid. Reaction R10160: Cannabigerolate + Oxygen <=> Cannabidiolic acid + Hydrogen peroxide [EC 1.21.3.8]. Catalysed by cannabidiolic acid synthase (CBDAS, K20502).
5. Cannabidiolic acid => Cannabidiol. Reaction R12103: Cannabidiolic acid <=> Cannabidiol + CO2. Non-enzymatic.
6. From the product of step 3: Cannabigerolate <=> Delta9-Tetrahydrocannabinolate. Reaction R12101: Cannabigerolate + Oxygen <=> Delta9-Tetrahydrocannabinolate + Hydrogen peroxide [EC 1.21.3.7]. Catalysed by tetrahydrocannabinolic acid synthase (THCAS, K20501).
7. Delta9-Tetrahydrocannabinolate => Dronabinol. Reaction R12102: Delta9-Tetrahydrocannabinolate <=> Dronabinol + CO2. Non-enzymatic.

Fosfomycin biosynthesis, phosphoenolpyruvate => fosfomycin (module M00903):
1. Reaction R00661: Phosphoenolpyruvate <=> 3-Phosphonopyruvate [EC 5.4.2.9]. Catalysed by phosphoenolpyruvate phosphomutase (pepM, K01841); phosphoenolpyruvate phosphomutase / 2-hydroxyethylphosphonate cytidylyltransferase (fom1, K23999).
2. 3-Phosphonopyruvate <=> Phosphonoacetaldehyde. Reaction R04053: 3-Phosphonopyruvate <=> Phosphonoacetaldehyde + CO2 [EC 4.1.1.82]. Catalysed by phosphonopyruvate decarboxylase (K09459).
3. Phosphonoacetaldehyde <=> 2-Hydroxyethylphosphonate. Reaction R08861: Phosphonoacetaldehyde + NADPH + H+ <=> 2-Hydroxyethylphosphonate + NADP+. Catalysed by phosphonoacetaldehyde reductase (fomC, K12901).
4. 2-Hydroxyethylphosphonate <=> Cytidine 5'-{[hydroxy(2-hydroxyethyl)phosphonoyl]phosphate}. Reaction R12498: 2-Hydroxyethylphosphonate + CTP <=> Cytidine 5'-{[hydroxy(2-hydroxyethyl)phosphonoyl]phosphate} + Diphosphate [EC 2.7.7.104]. Catalysed by phosphoenolpyruvate phosphomutase / 2-hydroxyethylphosphonate cytidylyltransferase (fom1, K23999).
5. Cytidine 5'-{[hydroxy(2-hydroxyethyl)phosphonoyl]phosphate} <=> Cytidine 5'-({hydroxy[(S)-2-hydroxypropyl]phosphonoyl}phosphate). Reaction R12497: 2 S-Adenosyl-L-methionine + Cytidine 5'-{[hydroxy(2-hydroxyethyl)phosphonoyl]phosphate} + Reduced acceptor <=> S-Adenosyl-L-homocysteine + 5'-Deoxyadenosine + L-Methionine + Cytidine 5'-({hydroxy[(S)-2-hydroxypropyl]phosphonoyl}phosphate) + Acceptor [EC 2.1.1.308]. Catalysed by phosphonoacetaldehyde methylase (fom3, K12902).
6. Cytidine 5'-({hydroxy[(S)-2-hydroxypropyl]phosphonoyl}phosphate) <=> (S)-2-Hydroxypropylphosphonate. Reaction R12499: Cytidine 5'-({hydroxy[(S)-2-hydroxypropyl]phosphonoyl}phosphate) + H2O <=> (S)-2-Hydroxypropylphosphonate + CMP [EC 3.6.1.-]. Catalysed by HPP-CMP hydrolase (fomD, K24000).
7. (S)-2-Hydroxypropylphosphonate <=> Fosfomycin. Reaction R08863: (S)-2-Hydroxypropylphosphonate + Hydrogen peroxide <=> Fosfomycin + 2 H2O [EC 1.11.1.23]. Catalysed by (S)-2-hydroxypropylphosphonic acid epoxidase (fom4, K12903); (S)-2-hydroxypropylphosphonic acid epoxidase (hppE, K22392).

Geissoschizine biosynthesis, tryptophan => geissoschizine (module M00981):
1. L-Tryptophan <=> Tryptamine. Reaction R00685: L-Tryptophan <=> Tryptamine + CO2 [EC 4.1.1.105, 4.1.1.28]. Catalysed by aromatic-L-amino-acid/L-tryptophan decarboxylase (DDC, TDC, K01593); L-tryptophan decarboxylase (PSID, K22433).
2. Tryptamine + Secologanin <=> 3-alpha(S)-Strictosidine. Reaction R03738: 3-alpha(S)-Strictosidine + H2O <=> Tryptamine + Secologanin [EC 3.5.99.13]. Catalysed by strictosidine synthase (STR1, K01757).
3. 3-alpha(S)-Strictosidine <=> Strictosidine aglycone. Reaction R03820: 3-alpha(S)-Strictosidine + H2O <=> Strictosidine aglycone + D-Glucose [EC 3.2.1.105]. Catalysed by strictosidine beta-D-glucosidase (SGR1, K12693).
4. Reaction R05844: Strictosidine aglycone <=> Dialdehyde. Non-enzymatic.
5. Dialdehyde => 4,21-Dehydrocorynantheine aldehyde. Reaction R05845: Dialdehyde + H+ <=> 4,21-Dehydrocorynantheine aldehyde + H2O. Non-enzymatic.
6. Reaction R05824: 4,21-Dehydrocorynantheine aldehyde <=> 4,21-Dehydrogeissoschizine. Non-enzymatic.
7. 4,21-Dehydrogeissoschizine <=> (19E)-Geissoschizine. Reaction R03860: (19E)-Geissoschizine + NADP+ <=> 4,21-Dehydrogeissoschizine + NADPH [EC 1.3.1.36]. Catalysed by geissoschizine synthase (GS, K23493).

Glyoxylate cycle (module M00012):
1. Acetyl-CoA + Oxaloacetate <=> Citrate. Reaction R00351: Citrate + CoA <=> Acetyl-CoA + H2O + Oxaloacetate [EC 2.3.3.1, 2.3.3.16, 2.3.3.3, 2.3.3.5]. Catalysed by citrate synthase (CS, gltA, K01647); 2-methylcitrate synthase (prpC, K01659); citrate (Re)-synthase (K05942); 2-methylcitrate synthase (MCSA, K27797).
2. Citrate <=> cis-Aconitate. Reaction R01325: Citrate <=> cis-Aconitate + H2O [EC 4.2.1.3]. Catalysed by aconitate hydratase (ACO, K01681); aconitate hydratase 2 / 2-methylisocitrate dehydratase (acnB, K01682); aconitate hydratase A / 2-methylisocitrate dehydratase (acnA, K27802).
3. cis-Aconitate <=> Isocitrate. Reaction R01900: Isocitrate <=> cis-Aconitate + H2O [EC 4.2.1.3]. Catalysed by aconitate hydratase (ACO, K01681); aconitate hydratase 2 / 2-methylisocitrate dehydratase (acnB, K01682); aconitate hydratase A / 2-methylisocitrate dehydratase (acnA, K27802).
4. Isocitrate <=> Glyoxylate. Reaction R00479: Isocitrate <=> Succinate + Glyoxylate [EC 4.1.3.1]. Catalysed by isocitrate/methylisocitrate lyase (ICL, aceA, K01637).
5. Acetyl-CoA + Glyoxylate => (S)-Malate. Reaction R00472: (S)-Malate + CoA <=> Acetyl-CoA + H2O + Glyoxylate [EC 2.3.3.9]. Catalysed by malate synthase (aceB, glcB, K01638). Alternatively: Reaction R00473: L-Malyl-CoA <=> Acetyl-CoA + Glyoxylate [EC 4.1.3.24]. Catalysed by bifunctional (S)-malyl-CoA lyase/thioesterase (aceB, K19282). Then: Reaction R10612: L-Malyl-CoA + H2O <=> (S)-Malate + CoA [EC 3.1.2.30]. Catalysed by bifunctional (S)-malyl-CoA lyase/thioesterase (aceB, K19282).
6. (S)-Malate <=> Oxaloacetate. Reaction R00342: (S)-Malate + NAD+ <=> Oxaloacetate + NADH + H+ [EC 1.1.1.299, 1.1.1.37]. Catalysed by malate dehydrogenase (mdh, K00024); malate dehydrogenase (MDH1, K00025); malate dehydrogenase (MDH2, K00026).

Clavaminate biosynthesis, arginine + glyceraldehyde-3P => clavaminate (module M00674):
1. L-Arginine + D-Glyceraldehyde 3-phosphate <=> L-N2-(2-Carboxyethyl)arginine. Reaction R05465: D-Glyceraldehyde 3-phosphate + L-Arginine <=> L-N2-(2-Carboxyethyl)arginine + Orthophosphate [EC 2.5.1.66]. Catalysed by N2-(2-carboxyethyl)arginine synthase (ceaS, K12673).
2. L-N2-(2-Carboxyethyl)arginine <=> Deoxyguanidinoproclavaminic acid. Reaction R05467: L-N2-(2-Carboxyethyl)arginine + ATP <=> Deoxyguanidinoproclavaminic acid + AMP + Diphosphate [EC 6.3.3.4]. Catalysed by (carboxyethyl)arginine beta-lactam-synthase (bls, K12674).
3. Deoxyguanidinoproclavaminic acid <=> Guanidinoproclavaminic acid. Reaction R05466: Deoxyguanidinoproclavaminic acid + 2-Oxoglutarate + Oxygen <=> Guanidinoproclavaminic acid + Succinate + CO2 [EC 1.14.11.21]. Catalysed by clavaminate synthase (cs, K12675).
4. Guanidinoproclavaminic acid <=> Proclavaminic acid. Reaction R05357: Guanidinoproclavaminic acid + H2O <=> Proclavaminic acid + Urea [EC 3.5.3.22]. Catalysed by proclavaminate amidinohydrolase (pah, K12676).
5. Proclavaminic acid <=> Dihydroclavaminic acid. Reaction R05468: Proclavaminic acid + Oxygen + 2-Oxoglutarate <=> Dihydroclavaminic acid + CO2 + Succinate + H2O [EC 1.14.11.21]. Catalysed by clavaminate synthase (cs, K12675).
6. Dihydroclavaminic acid <=> Clavaminic acid. Reaction R05469: Dihydroclavaminic acid + Oxygen + 2-Oxoglutarate <=> Clavaminic acid + Succinate + CO2 + H2O [EC 1.14.11.21]. Catalysed by clavaminate synthase (cs, K12675).

Trehalose biosynthesis, D-glucose-1P => trehalose (module M00565):
1. D-Glucose 1-phosphate <=> ADP-glucose. Reaction R00948: ATP + D-Glucose 1-phosphate <=> Diphosphate + ADP-glucose [EC 2.7.7.27]. Catalysed by glucose-1-phosphate adenylyltransferase (glgC, K00975).
2. ADP-glucose <=> Amylose. Reaction R02421: ADP-glucose + Amylose <=> ADP + Amylose [EC 2.4.1.21, 2.4.1.242]. Catalysed by starch synthase (glgA, K00703); granule-bound starch synthase (WAXY, K13679); glycogen synthase (glgA, K20812).
3. Reaction R02110: Amylose <=> Starch [EC 2.4.1.18]. Catalysed by 1,4-alpha-glucan branching enzyme (GBE1, glgB, K00700); 1,4-alpha-glucan branching enzyme (K16149).
4. Starch <=> Maltodextrin. Reaction R11261: Starch + n H2O <=> (n+1) Maltodextrin [EC 3.2.1.68]. Catalysed by isoamylase (ISA, treX, K01214).
5. Reaction R01824: Maltodextrin <=> 1-alpha-D-[(1->4)-alpha-D-Glucosyl](n-1)-alpha-D-glucopyranoside [EC 5.4.99.15]. Catalysed by (1->4)-alpha-D-glucan 1-alpha-D-glucosylmutase (treY, glgY, K06044).
6. 1-alpha-D-[(1->4)-alpha-D-Glucosyl](n-1)-alpha-D-glucopyranoside <=> alpha,alpha-Trehalose. Reaction R11256: 1-alpha-D-[(1->4)-alpha-D-Glucosyl](n-1)-alpha-D-glucopyranoside + H2O <=> alpha,alpha-Trehalose + Maltodextrin [EC 3.2.1.141]. Catalysed by maltooligosyltrehalose trehalohydrolase (treZ, glgZ, K01236).

Pikromycin/methymycin biosynthesis, methylmalonyl-CoA + malonyl-CoA => narbonolide/10-deoxymethynolide => pikromycin/methymycin (module M00776):
1. (S)-Methylmalonyl-CoA + Malonyl-CoA <=> Narbonolide. Reaction R06459: 6 (S)-Methylmalonyl-CoA + Malonyl-CoA + 5 NADPH + 5 H+ <=> Narbonolide + 7 CoA + 7 CO2 + 5 NADP+ + 2 H2O [EC 2.3.1.240]. Catalysed by narbonolide/10-deoxymethynolide synthase (pikAI, K16000); narbonolide/10-deoxymethynolide synthase (pikAII, K16001); narbonolide/10-deoxymethynolide synthase (pikAIII, K16002); narbonolide synthase (pikAIV, K16003).
2. Narbonolide <=> Narbomycin. Reaction R06461: Narbonolide + dTDP-D-desosamine <=> Narbomycin + dTDP [EC 2.4.1.277]. Catalysed by narbonolide/10-deoxymethynolide desosaminyltransferase (desVII, K16004); narbonolide/10-deoxymethynolide desosaminyltransferase auxiliary protein (desVIII, K16005).
3. Narbomycin <=> Pikromycin. Reaction R06464: Narbomycin + 2 Reduced ferredoxin + 2 H+ + Oxygen <=> Pikromycin + 2 Oxidized ferredoxin + H2O [EC 1.14.15.33]. Catalysed by pikromycin synthase (pikC, CYP107L, K16006).
4. From the substrate of step 1: (S)-Methylmalonyl-CoA + Malonyl-CoA <=> 10-Deoxymethynolide. Reaction R06458: 5 (S)-Methylmalonyl-CoA + Malonyl-CoA + 5 NADPH + 5 H+ <=> 10-Deoxymethynolide + 6 CoA + 6 CO2 + 5 NADP+ + 2 H2O [EC 2.3.1.239]. Catalysed by narbonolide/10-deoxymethynolide synthase (pikAI, K16000); narbonolide/10-deoxymethynolide synthase (pikAII, K16001); narbonolide/10-deoxymethynolide synthase (pikAIII, K16002).
5. 10-Deoxymethynolide <=> 10-Deoxymethymycin. Reaction R06460: 10-Deoxymethynolide + dTDP-D-desosamine <=> 10-Deoxymethymycin + dTDP [EC 2.4.1.277]. Catalysed by narbonolide/10-deoxymethynolide desosaminyltransferase (desVII, K16004); narbonolide/10-deoxymethynolide desosaminyltransferase auxiliary protein (desVIII, K16005).
6. 10-Deoxymethymycin <=> Methymycin. Reaction R06463: 10-Deoxymethymycin + 2 Reduced ferredoxin + Oxygen + 2 H+ <=> Methymycin + 2 Oxidized ferredoxin + H2O [EC 1.14.15.33]. Catalysed by pikromycin synthase (pikC, CYP107L, K16006).

Roseoflavin biosynthesis, FMN => roseoflavin (module M00890):
1. FMN <=> 8-Demethyl-8-formylriboflavin 5'-phosphate. Reaction R11961: FMN + Oxygen <=> 8-Demethyl-8-formylriboflavin 5'-phosphate + H2O [EC 2.6.1.114]. Catalysed by 8-demethyl-8-aminoriboflavin-5'-phosphate synthase (rosB, K22598).
2. 8-Demethyl-8-formylriboflavin 5'-phosphate <=> 8-Carboxy-8-demethylriboflavin 5'-phosphate. Reaction R11962: 8-Demethyl-8-formylriboflavin 5'-phosphate + H2O + Acceptor <=> 8-Carboxy-8-demethylriboflavin 5'-phosphate + Reduced acceptor [EC 2.6.1.114]. Catalysed by 8-demethyl-8-aminoriboflavin-5'-phosphate synthase (rosB, K22598).
3. 8-Carboxy-8-demethylriboflavin 5'-phosphate <=> 8-Amino-8-demethylriboflavin 5'-phosphate. Reaction R11963: L-Glutamate + 8-Carboxy-8-demethylriboflavin 5'-phosphate + H2O + 2 Acceptor <=> 2-Oxoglutarate + 8-Amino-8-demethylriboflavin 5'-phosphate + CO2 + 2 Reduced acceptor [EC 2.6.1.114]. Catalysed by 8-demethyl-8-aminoriboflavin-5'-phosphate synthase (rosB, K22598).
4. 8-Amino-8-demethylriboflavin 5'-phosphate => 8-Amino-8-demethylriboflavin. Reaction R12114: 8-Amino-8-demethylriboflavin 5'-phosphate + H2O <=> 8-Amino-8-demethylriboflavin + Orthophosphate [EC 3.1.3.-].
5. 8-Amino-8-demethylriboflavin <=> 8-Demethyl-8-(methylamino)riboflavin. Reaction R11779: S-Adenosyl-L-methionine + 8-Amino-8-demethylriboflavin <=> S-Adenosyl-L-homocysteine + 8-Demethyl-8-(methylamino)riboflavin [EC 2.1.1.343]. Catalysed by 8-amino-8-demethylriboflavin N,N-dimethyltransferase (rosA, K22269).
6. 8-Demethyl-8-(methylamino)riboflavin <=> Roseoflavin. Reaction R11780: S-Adenosyl-L-methionine + 8-Demethyl-8-(methylamino)riboflavin <=> S-Adenosyl-L-homocysteine + Roseoflavin [EC 2.1.1.343]. Catalysed by 8-amino-8-demethylriboflavin N,N-dimethyltransferase (rosA, K22269).

Rebeccamycin biosynthesis, tryptophan => rebeccamycin (module M00789):
1. L-Tryptophan <=> 7-Chloro-L-tryptophan. Reaction R09570: L-Tryptophan + FADH2 + Cl- + Oxygen + H+ <=> 7-Chloro-L-tryptophan + FAD + 2 H2O [EC 1.14.19.9]. Catalysed by tryptophan 7-halogenase (prnA, rebH, K14266).
2. 7-Chloro-L-tryptophan <=> 2-Imino-3-(7-chloroindol-3-yl)propanoate. Reaction R09560: 7-Chloro-L-tryptophan + Oxygen <=> 2-Imino-3-(7-chloroindol-3-yl)propanoate + Hydrogen peroxide [EC 1.4.3.23]. Catalysed by 7-chloro-L-tryptophan oxidase (rebO, K19884).
3. 2-Imino-3-(7-chloroindol-3-yl)propanoate <=> 3,4-Bis(7-chloroindol-3-yl)pyrrole-2,5-dicarboxylate. Reaction R09566: 4 2-Imino-3-(7-chloroindol-3-yl)propanoate + Oxygen <=> 2 3,4-Bis(7-chloroindol-3-yl)pyrrole-2,5-dicarboxylate + 2 Ammonia + 2 H2O [EC 1.21.98.2]. Catalysed by dichlorochromopyrrolate synthase / catalase (rebD, K19885).
4. 3,4-Bis(7-chloroindol-3-yl)pyrrole-2,5-dicarboxylate <=> Dichloroarcyriaflavin A. Reaction R09567: 3,4-Bis(7-chloroindol-3-yl)pyrrole-2,5-dicarboxylate + 4 Oxygen + 4 NADH + 4 H+ <=> Dichloroarcyriaflavin A + 2 CO2 + 6 H2O + 4 NAD+ [EC 1.13.12.17]. Catalysed by flavin-dependent monooxygenase RebC (rebC, K19886); cytochrome P450 RebP (rebP, K19887).
5. Dichloroarcyriaflavin A <=> 4'-O-Demethylrebeccamycin. Reaction R09568: 4'-O-Demethylrebeccamycin + H2O <=> Dichloroarcyriaflavin A + beta-D-Glucose [EC 4.3.3.5]. Catalysed by 4'-demethylrebeccamycin synthase (rebG, K19888).
6. 4'-O-Demethylrebeccamycin <=> Rebeccamycin. Reaction R09569: 4'-O-Demethylrebeccamycin + S-Adenosyl-L-methionine <=> Rebeccamycin + S-Adenosyl-L-homocysteine [EC 2.1.1.164]. Catalysed by demethylrebeccamycin-D-glucose O-methyltransferase (rebM, K19889).

Cycloserine biosynthesis, arginine/serine => cycloserine (module M00785):
1. Reaction R11033: L-Arginine <=> N(omega)-Hydroxyarginine. Catalysed by Nomega-hydroxy-L-arginine synthase (dcsA, K19741).
2. N(omega)-Hydroxyarginine <=> Hydroxyurea + L-Ornithine. Reaction R10466: N(omega)-Hydroxyarginine + H2O <=> L-Ornithine + Hydroxyurea [EC 3.5.3.25]. Catalysed by Nomega-hydroxy-L-arginine amidinohydrolase (dcsB, K19723).
3. New starting compound: L-Serine <=> O-Acetyl-L-serine. Reaction R00586: L-Serine + Acetyl-CoA <=> O-Acetyl-L-serine + CoA [EC 2.3.1.30]. Catalysed by serine O-acetyltransferase (cysE, K00640); serine/homoserine O-acetyltransferase (dcsE, K19726); serine O-acetyltransferase (cysE, K23304).
4. O-Acetyl-L-serine + Hydroxyurea <=> O-Ureido-L-serine. Reaction R10461: O-Acetyl-L-serine + Hydroxyurea <=> O-Ureido-L-serine + Acetate [EC 2.6.99.3]. Catalysed by O-ureido-L-serine/cysteine synthase (dcsD, K19725).
5. Reaction R10488: O-Ureido-L-serine <=> O-Ureido-D-serine [EC 5.1.1.19]. Catalysed by O-ureido-serine racemase (dcsC, K19724).
6. O-Ureido-D-serine <=> Cycloserine. Reaction R10470: O-Ureido-D-serine + ATP + H2O <=> Cycloserine + CO2 + Ammonia + ADP + Orthophosphate [EC 6.3.3.5]. Catalysed by O-ureido-D-serine cyclo-ligase (dcsG, K19727).

Staurosporine biosynthesis, tryptophan => staurosporine (module M00805):
1. L-Tryptophan <=> IPA imine. Reaction R11119: L-Tryptophan + Oxygen <=> IPA imine + Hydrogen peroxide [EC 1.4.3.-]. Catalysed by tryptophan oxidase StaO (staO, K20075); tryptophan oxidase VioA (vioA, K20086).
2. IPA imine <=> Chromopyrrolate. Reaction R11120: 2 IPA imine <=> Chromopyrrolate. Catalysed by chromopyrrolic acid synthase (staD, K20076).
3. Chromopyrrolate <=> K-252c. Reaction R11121: Chromopyrrolate + 2 Oxygen + 2 NADH + 3 H+ <=> K-252c + 2 CO2 + 3 H2O + 2 NAD+ [EC 1.13.12.-]. Catalysed by flavin-dependent monooxygenase StaC (staC, K20077); cytochrome P450 StaP (staP, K20078).
4. K-252c <=> Holyrine A. Reaction R11122: K-252c + dTDP-L-ristosamine <=> Holyrine A + dTDP [EC 2.4.-.-]. Catalysed by N-glycosyltransferase StaG (staG, K20079).
5. Reaction R11123: Holyrine A <=> O-Demethyl-N-demethyl-staurosporine. Catalysed by cytochrome P450 StaN (staN, K20080).
6. Reaction R11129: O-Demethyl-N-demethyl-staurosporine <=> 3'-Demethylstaurosporine. Catalysed by N-methyltransferase StaMA (staMA, K20081).
7. 3'-Demethylstaurosporine <=> Staurosporine. Reaction R05757: S-Adenosyl-L-methionine + 3'-Demethylstaurosporine <=> S-Adenosyl-L-homocysteine + Staurosporine [EC 2.1.1.139]. Catalysed by O-methyltransferase StaMB (staMB, K20082).

C-1027 benzoxazolinate moiety biosynthesis, chorismate => benzoxazolinyl-CoA (module M00826):
1. Chorismate <=> 2-Amino-2-deoxyisochorismate. Reaction R08956 (phzE, sgcD, sgcD1), as in step 1 of module M00835.
2. 2-Amino-2-deoxyisochorismate <=> 3-(1-Carboxyvinyloxy)anthranilate. Reaction R09559: 2-Amino-2-deoxyisochorismate + FMN <=> 3-(1-Carboxyvinyloxy)anthranilate + Reduced FMN [EC 1.3.8.16]. Catalysed by 2-amino-4-deoxychorismate dehydrogenase (sgcG, K20156).
3. Reaction R11362: 3-(1-Carboxyvinyloxy)anthranilate <=> 3,4-Dihydro-2-methylene-3-oxo-2H-1,4-benzoxazine-5-carboxylate. Catalysed by benzoxazolinate moiety biosynthesis protein SgcD5 (sgcD5, K21176).
4. Reaction R11363: 3,4-Dihydro-2-methylene-3-oxo-2H-1,4-benzoxazine-5-carboxylate <=> 3,4-Dihydro-7-hydroxy-2-methylene-3-oxo-2H-1,4-benzoxazine-5-carboxylate [EC 1.14.-.-]. Catalysed by cytochrome P450 hydroxylase (sgcD3, K21177).
5. Reaction R11364: 3,4-Dihydro-7-hydroxy-2-methylene-3-oxo-2H-1,4-benzoxazine-5-carboxylate <=> 3,4-Dihydro-7-methoxy-2-methylene-3-oxo-2H-1,4-benzoxazine-5-carboxylic acid [EC 2.1.1.-]. Catalysed by O-methyltransferase (sgcD4, K21178).
6. Reaction R11365: 3,4-Dihydro-7-methoxy-2-methylene-3-oxo-2H-1,4-benzoxazine-5-carboxylic acid <=> 3,4-Dihydro-7-methoxy-2-methylene-3-oxo-2H-1,4-benzoxazine-5-carbonyl-CoA. Catalysed by CoA-ligase (sgcH, K21179).

Ethynylserine biosynthesis, lysine => ethynylserine (module M00906):
1. L-Lysine <=> 4-Chloro-L-lysine. Reaction R12407: L-Lysine + 2-Oxoglutarate + Oxygen + Cl- + H+ <=> 4-Chloro-L-lysine + Succinate + CO2 + H2O [EC 1.14.20.-]. Catalysed by L-lysine 4-chlorinase (besD, K23669).
2. 4-Chloro-L-lysine <=> 2-Amino-4-chloro-4-pentenoic acid. Reaction R12408: 4-Chloro-L-lysine + Reduced acceptor + Oxygen <=> 2-Amino-4-chloro-4-pentenoic acid + Acceptor + Formaldehyde + Ammonia + H2O [EC 1.14.99.-]. Catalysed by 4-chloro-allylglycine synthase (besC, K23670).
3. 2-Amino-4-chloro-4-pentenoic acid <=> L-Propargylglycine. Reaction R12409: 2-Amino-4-chloro-4-pentenoic acid <=> L-Propargylglycine + Cl- + H+ [EC 4.5.1.-]. Catalysed by L-2-amino-4-chloropent-4-enoate dechlorinase/desaturase (besB, K23671).
4. L-Propargylglycine <=> gamma-L-Glutamyl-L-propargylglycine. Reaction R12410: L-Propargylglycine + L-Glutamate <=> gamma-L-Glutamyl-L-propargylglycine [EC 6.3.2.-]. Catalysed by L-propargylglycine--L-glutamate ligase (besA, K23672).
5. gamma-L-Glutamyl-L-propargylglycine <=> L-gamma-Glutamyl-(3R)-L-beta-ethynylserine. Reaction R12411: gamma-L-Glutamyl-L-propargylglycine + 2-Oxoglutarate + Oxygen <=> L-gamma-Glutamyl-(3R)-L-beta-ethynylserine + Succinate + CO2 [EC 1.14.11.-]. Catalysed by L-gamma-glutamyl-L-propargylglycine hydroxylase (besE, K23673).
6. L-gamma-Glutamyl-(3R)-L-beta-ethynylserine => L-beta-Ethynylserine. Reaction R12412: L-gamma-Glutamyl-(3R)-L-beta-ethynylserine + H2O <=> L-beta-Ethynylserine + L-Glutamate.

Crocin biosynthesis, crocetin => crocin (module M00900):
1. Crocetin <=> beta-D-Glucosyl crocetin. Reaction R09757: UDP-glucose + Crocetin <=> UDP + beta-D-Glucosyl crocetin [EC 2.4.1.271]. Catalysed by crocetin glucosyltransferase (UGT75L6, UGTCs2, K21371).
2. beta-D-Glucosyl crocetin <=> beta-D-Gentiobiosyl crocetin. Reaction R10988: UDP-glucose + beta-D-Glucosyl crocetin <=> UDP + beta-D-Gentiobiosyl crocetin [EC 2.4.1.330]. Catalysed by beta-D-glucosyl crocetin beta-1,6-glucosyltransferase (UGT94E5, K21354).
3. beta-D-Gentiobiosyl crocetin <=> trans-Crocetin (beta-D-glucosyl) (beta-D-gentibiosyl) ester. Reaction R09759: UDP-glucose + beta-D-Gentiobiosyl crocetin <=> UDP + trans-Crocetin (beta-D-glucosyl) (beta-D-gentibiosyl) ester [EC 2.4.1.271]. Catalysed by crocetin glucosyltransferase (UGT75L6, UGTCs2, K21371).
4. From the product of step 1: beta-D-Glucosyl crocetin <=> Bis(beta-D-glucosyl) crocetin. Reaction R09758: UDP-glucose + beta-D-Glucosyl crocetin <=> UDP + Bis(beta-D-glucosyl) crocetin [EC 2.4.1.271]. Catalysed by crocetin glucosyltransferase (UGT75L6, UGTCs2, K21371).
5. Bis(beta-D-glucosyl) crocetin <=> trans-Crocetin (beta-D-glucosyl) (beta-D-gentibiosyl) ester. Reaction R10989: UDP-glucose + Bis(beta-D-glucosyl) crocetin <=> UDP + trans-Crocetin (beta-D-glucosyl) (beta-D-gentibiosyl) ester [EC 2.4.1.330]. Catalysed by beta-D-glucosyl crocetin beta-1,6-glucosyltransferase (UGT94E5, K21354).
6. trans-Crocetin (beta-D-glucosyl) (beta-D-gentibiosyl) ester <=> Crocin. Reaction R10990: UDP-glucose + trans-Crocetin (beta-D-glucosyl) (beta-D-gentibiosyl) ester <=> UDP + Crocin [EC 2.4.1.330]. Catalysed by beta-D-glucosyl crocetin beta-1,6-glucosyltransferase (UGT94E5, K21354).

Psilocybin biosynthesis, tryptophan => psilocybin (module M00962):
1. L-Tryptophan <=> Tryptamine. Reaction R00685 (DDC, PSID), as in step 1 of module M00981.
2. Tryptamine <=> 4-Hydroxytryptamine. Reaction R11912: Tryptamine + Reduced acceptor + Oxygen <=> 4-Hydroxytryptamine + Acceptor + H2O [EC 1.14.99.59]. Catalysed by tryptamine 4-monooxygenase (PSIH, K22434).
